# PEX2
Type: protein
Organism: Homo sapiens
Identifier: P28328
Protein name: Peroxisome biogenesis factor 2

Curated causal relations that act on it:
- Ub:E2 (complex: E2 conjugating enzyme, Ubiquitin) up-regulates the activity of PEX2 by ubiquitination.
  Evidence (PMID 34199813; Homo sapiens): The ubiquitination process is mediated sequentially by three classes of enzymes consisting of a Ub-activating enzyme E1, a Ub-conjugating enzyme E2, and a Ub ligase E3. Ub is first activated by E1 in an adenosine 5′-triphosphate (ATP)-dependent manner t